CoV Non-structural protein 13
Class: protein
Family: Coronavirus (CoV) proteins

Ligands:
1. compound 1b [PMID: 37562607] (allosteric modulator, inhibition; pIC50 5.3; sars-cov-2; PMID 37562607)
2. compound 1b [PMID: 37562607] (allosteric modulator, inhibition; pIC50 5.1; sars-cov-2; PMID 37562607)
3. SSYA10-001 (inhibitor, inhibition; pIC50 6.2; sars-cov-2; PMID 38301954)
4. compound 16 [PMID: 31955138] (inhibitor, inhibition; pIC50 5.6; mers-cov; PMID 31955138)
5. compound 4b [Ramsey et al., 2023] (inhibitor, inhibition; pIC50 5.2; sars-cov-2; PMID 38134034)
6. punicalagin (inhibitor, inhibition; pIC50 7.0; sars-cov-2)
7. scutellarein (inhibitor, inhibition; pIC50 5.5; sars-cov-2; PMID 38301954)